Metabolic Engineering for Valorization of Agri- and Aqua-Culture Sidestreams for Production of Nitrogenous Compounds by Corynebacterium glutamicum
Metabolic Engineering for Valorization of Agri- and Aqua-Culture Sidestreams for Production of Nitrogenous Compounds by Corynebacterium glutamicum. Volker F. Wendisch, et al. Front Microbiol. 2022;13:835131. PMC8861201, F1

Schematic overview of the flexible feedstock concept established in C. glutamicum by systems metabolic engineering. Orchid cylinders and sky blue boxes indicate heterologous proteins. The symbol and blue lines indicate polysaccharides degradation via heterologous enzymes. AK, acetate kinase; Ara, arabinose; AraA, arabinose isomerase; AraB, ribulokinase; AraD, ribulose 5-phosphate 4-epimerase; AraE, arabinose transporter; βgal, β-galactosidase; BglA, phospho-β-glucosidase; BglF, cellobiose specific PTS; Cel-6-P, cellobiose-6-phosphate; Cg2917, putative L-lactate permease; Crr, glucose-specific PTS system enzyme IIA component; DccT, C4-dicarboxylate divalent anion/sodium symporter-type transporters; DHAP, dihydroxyacetone phosphate; Dld, quinone-dependent L-lactate dehydrogenase; Frc-1,6BP, fructose-1,6-bisphosphate; Frc-6P, fructose-6-phosphate; Frc-1P, fructose-1-phosphate; GalPW, galactose pathway; GAP, glyceraldehyde-3-phosphate; Glc-6P, glucose-6-phosphate; Glc, glucose; GlcN, glucosamine; GlcNAc, N-acetylglucosamine; GlcN-6P, glucosamine-6-phosphate, Glk, ATP dependent glucokinase; GlpD, glycerol-3-phosphate dehydrogenase; GlpF, glycerol facilitator; GlpK, glycerol kinase; Gly-3P, glycerol-3-phosphate; IolT1/IolT2, inositol transporters, also accepting glucose; LacY, lactose permease; LdhA, lactate dehydrogenase; LldD, quinone-dependent L-lactate dehydrogenase; MctC, monocarboxylic acid transporter; MurNAc, N-acetylmuramic acid; MurP, N-acetylmuramic acid PTS permease; MurQ, etherase; NagA, N-acetylglucosamine-6-P deacetylase, NagB, glucosamine-6-P deaminase; NagE, GlcNAc-specific PTS system from Corynebacterium glycinophilum; PfkB, 1-phosphofructokinase; PpgK, polyphosphate dependent glucokinase; Pta, phosphotransacetylase; PtsF, fructose-specific PTS; PtsG, glucose-specific PTS; PtsS, sucrose specific PTS; Rbu-5P, ribulose-5-phosphate; ScrB, sucrose-6-phosphate hydrolase; Suc-6P, sucrose-6-phosphate; Xlu-5P, xylulose-5-phosphate; XylA, xylose isomerase; XylB, xylulokinase.

Text mining of the figure suggests these Homo sapiens genes: NOG, MAL, CIT
